Pathway figure: Mechanistic pathways of the supported Re(I) catalyst in photochemical CO2 reduction by the mixed heterogeneous binary system
Paper: PMC12481243
